RHEA:43628: L-serine 3-dehydrogenase (NAD(+))

Enzyme classification: EC 1.1.1.387, L-serine 3-dehydrogenase (NAD(+))
Equation: L-serine + NAD(+) = aminoacetaldehyde + CO2 + NADH
Left side:
- L-serine [L-serine zwitterion]: CHEBI:33384; formula C3H7NO3, charge 0; SMILES [NH3+][C@@H](CO)C(=O)[O-]
- NAD(+) [NAD(1−)]: CHEBI:57540; formula C21H26N7O14P2, charge -1; SMILES NC(=O)c1ccc[n+]([C@@H]2O[C@H](COP(=O)([O-])OP(=O)([O-])OC[C@H]3O[C@@H](n4cnc5c(N)ncnc54)[C@H](O)[C@@H]3O)[C@@H](O)[C@H]2O)c1
Right side:
- aminoacetaldehyde [ammonioacetaldehyde]: CHEBI:58213; formula C2H6NO, charge 1; SMILES [NH3+]CC=O
- CO2 [carbon dioxide]: CHEBI:16526; formula CO2, charge 0; SMILES O=C=O
- NADH [NADH(2−)]: CHEBI:57945; formula C21H27N7O14P2, charge -2; SMILES NC(=O)C1=CN([C@@H]2O[C@H](COP(=O)([O-])OP(=O)([O-])OC[C@H]3O[C@@H](n4cnc5c(N)ncnc54)[C@H](O)[C@@H]3O)[C@@H](O)[C@H]2O)C=CC1
Reaction SMILES (left to right): [NH3+][C@@H](CO)C(=O)[O-].NC(=O)C1=CC=C[N+]([C@@H]2O[C@H](COP(=O)([O-])OP(=O)([O-])OC[C@H]3O[C@@H](N4C=NC5=C4N=CN=C5N)[C@H](O)[C@@H]3O)[C@@H](O)[C@H]2O)=C1>>[NH3+]CC=O.O=C=O.NC(=O)C1=CN([C@@H]2O[C@H](COP(=O)([O-])OP(=O)([O-])OC[C@H]3O[C@@H](N4C=NC5=C4N=CN=C5N)[C@H](O)[C@@H]3O)[C@@H](O)[C@H]2O)C=CC1
Status: approved, chemically balanced.
Cross-references: KEGG R10986; MetaCyc RXN-16008
Comment: Multi-step reaction: RHEA:43528 and RHEA:43624

Enzymes curated in Swiss-Prot (2 proteins, 2 organisms):
- Pseudomonas aeruginosa (strain ATCC 15692 / DSM 22644 / CIP 104116 / JCM 14847 / LMG 12228 / 1C / PRS 101 / PAO1): PA0743, NAD-dependent L-serine dehydrogenase (Q9I5I6; experimental; PMID:22128181)
- Pyrobaculum calidifontis (strain DSM 21063 / JCM 11548 / VA1): Pcal_0699, NAD-dependent L-serine dehydrogenase (A3MU08; curator inference; PMID:29353380)

Literature: PMID:22128181
